Candidate Homo sapiens genes, from OCR of the figure and alias matching: WNT5B, WNT2, WNT10B, WNT9B, DKK1, WNT9A, FGF10, WNT10A, WNT6, WNT7A, WNT1, WNT4, WNT2B, WNT16, WNT11, WNT5A, WNT3, WNT8B, WNT8A, WNT3A, WNT7B

Caption: During primary lung bud morphogenesis, RA signaling in the foregut mesoderm allows induction of the Wnt pathway by suppressing Dkk1 expression; RA also inhibits Tgfβ signaling. The balanced activity of Wnt and Tgfβ leads to proper mesodermal Fgf10 expression required for formation of the lung primordium. In the foregut endoderm, the RA regulation of Dkk1, and ultimately Wnt, contributes to maintenance of lung progenitor cell fate. RA may also influence the response of the foregut endoderm to Fgf10, presumably through a Tgfβ target asymmetrically distributed in the left-right aspect of endoderm.
Paper: A retinoic acid–dependent network in the foregut controls formation of the mouse lung primordium. Felicia Chen, et al. J Clin Invest. 2010 Jun 1;120(6):2040-2048. PMC2877937, F7
Pathway figure: Retinoic acid–dependent network in the foregut controls formation of the mouse lung primordium
